Regulon: Lp_2742 regulon
Organism: Lactobacillus plantarum WCFS1
Source: RegPrecise 3
Regulator type: Transcription factor
Size: 6 genes in 1 operons
Method: comparative genomics reconstruction; positions are relative to the first gene's start codon
Biological process: Multidrug efflux; Multidrug resistance
Regulator family: GntR/Others
Regulator locus tag: lp_2742
Regulog: Lp_2742 - Lactobacillaceae

Regulated operons:
Operon lp_2739-lp_2740-lp_2741-lp_2742-lp_2743-lp_2744
  Site: TTAGTTACATAAGTAATTAA at -59 (score 6.8)
  lp_2739: Predicted antimicrobial peptide ABC transporter, ATP-binding protein
  lp_2740: Predicted antimicrobial peptide ABC transporter, permease protein
  lp_2741: Predicted integral membrane protein
  lp_2742: Transcriptional regulator, GntR family
  lp_2743: ABC-type multidrug transport system, ATPase component
  lp_2744: ABC-type multidrug transport system, permease component
